Organism: Bacillus thuringiensis subsp. konkukian (strain 97-27)

Sub-pathway: D-glyceraldehyde 3-phosphate and acetaldehyde from 2-deoxy-alpha-D-ribose 1-phosphate
Step 1 of 2: Phosphopentomutase, gene deoB (BT9727_3828), UniProt Q6HE79, EC 5.4.2.7
  2-deoxy-alpha-D-ribose 1-phosphate = 2-deoxy-D-ribose 5-phosphate [RHEA:27658]
  alpha-D-ribose 1-phosphate = D-ribose 5-phosphate [RHEA:18793]
  Cofactors: Mn(2+)
  Location: Cytoplasm
  Evidence for the pathway: by sequence model
Step 2 of 2: Deoxyribose-phosphate aldolase, gene deoC (BT9727_1732), UniProt Q6HK62, EC 4.1.2.4
  2-deoxy-D-ribose 5-phosphate = D-glyceraldehyde 3-phosphate + acetaldehyde [RHEA:12821]
  Location: Cytoplasm
  Evidence for the pathway: by sequence model

Pathway: 2-deoxy-D-ribose 1-phosphate degradation (carbohydrate degradation) in Bacillus thuringiensis subsp. konkukian (strain 97-27).
